Pathway: urea degradation
Organism: Yersinia bercovieri

Class: Nitrogen metabolism

Sub-pathway: CO(2) and NH(3) from urea (urease route)
Step 1 of 1: Urease subunit gamma, gene ureA, UniProt Q6UR78, EC 3.5.1.5
  urea + 2 H2O + H(+) = hydrogencarbonate + 2 NH4(+) [RHEA:20557]
  Location: Cytoplasm
  Evidence for the pathway: by sequence model
